Compound: Palmitoyl-protein
KEGG compound C06412

[Reactions]
- Hexadecanoic acid + Protein <=> Palmitoyl-protein + H2O (R01705, EC 3.1.2.22)

[Comment]
- Generic compound in reaction hierarchy
- Palmitoyl group is usually attached to cysteine residue.

[Cross-references]
- PubChem: 8647
